Organism: Blochmanniella pennsylvanica (strain BPEN)

Member: Bifunctional protein FolD, gene folD (BPEN_313), UniProt Q493A0, EC 1.5.1.5, 3.5.4.9
  (6R)-5,10-methylene-5,6,7,8-tetrahydrofolate + NADP(+) = (6R)-5,10-methenyltetrahydrofolate + NADPH [RHEA:22812]
  (6R)-5,10-methenyltetrahydrofolate + H2O = (6R)-10-formyltetrahydrofolate + H(+) [RHEA:23700]
  Function: Catalyzes the oxidation of 5,10-methylenetetrahydrofolate to 5,10-methenyltetrahydrofolate and then the hydrolysis of 5,10-methenyltetrahydrofolate to 10-formyltetrahydrofolate.
  Evidence for the pathway: by sequence model
Member: Serine hydroxymethyltransferase, gene glyA (BPEN_556), UniProt Q492D5, EC 2.1.2.1
  (6R)-5,10-methylene-5,6,7,8-tetrahydrofolate + glycine + H2O = (6S)-5,6,7,8-tetrahydrofolate + L-serine [RHEA:15481]
  Cofactors: pyridoxal 5'-phosphate
  Location: Cytoplasm
  Function: Catalyzes the reversible interconversion of serine and glycine with tetrahydrofolate (THF) serving as the one-carbon carrier. This reaction serves as the major source of one-carbon groups required for the biosynthesis of purines, thymidylate, methionine, and other important biomolecules. Also exhibits THF-independent aldolase activity toward beta-hydroxyamino acids, producing glycine and aldehydes, via a retro-aldol mechanism.
  Evidence for the pathway: by sequence model

Pathway: tetrahydrofolate interconversion (one-carbon metabolism) in Blochmanniella pennsylvanica (strain BPEN).
